# D-lactate dehydratase
KEGG ortholog K22211
Symbol: GLX3, HSP31
EC: 4.2.1.130

Reactions catalysed
(R)-Lactate <=> Methylglyoxal + H2O (R09796)

Pathways
Pyruvate metabolism (map00620)
Metabolic pathways (map01100)
Microbial metabolism in diverse environments (map01120)

Functional classification
Enzymes > 4. Lyases > 4.2  Carbon-oxygen lyases > 4.2.1  Hydro-lyases > 4.2.1.130  D-lactate dehydratase

Genes in model organisms
Saccharomyces cerevisiae (budding yeast): HSP31, SNO4, HSP33, HSP32
Schizosaccharomyces pombe (fission yeast): hsp3101, hsp3103, hsp3105, hsp3102, hsp3104

Cross-references
COG: COG0693
GO: 0019172

References
Hasim S et al. A glutathione-independent glyoxalase of the DJ-1 superfamily plays an important role in managing metabolically generated methylglyoxal in Candida albicans. J Biol Chem 289:1662-74 (2014) doi:10.1074/jbc.M113.505784
